Receptor: Mgrn1
Organism: Mus musculus
Protein name: E3 ubiquitin-protein ligase MGRN1

Ligands in cell-cell communication lists:
a: listed by LIANA mouse consensus, NicheNet v1
Asip (Agouti-signaling protein): listed by OmniPath ligrecextra; stimulation; PMID 12851328, 21460229
Pard3 (Partitioning defective 3 homolog): listed by Cain 2020